pterocarpan phytoalexins modification (maackiain, medicarpin, pisatin, phaseollin)

Organisms with evidence: Fusarium haematococcum, Fusarium oxysporum
Source: MetaCyc
The source copy stores no step order; order and directions below are inferred from shared metabolites.

Steps:
1. (-)-medicarpin + NADPH + H+ => 7,2'-dihydroxy-4'-methoxyisoflavan + NADP+ (EC 1.1.1.-; RXN-16255)
   enzyme: medicarpin:NADPH oxidoreductase, gene not recorded (protein pterocarpan:NADPH oxidoreductase)
2. 7,2'-dihydroxy-4'-methoxyisoflavan + 2 NADPH + 2 H+ + oxygen => 10,2'-dihydroxy-4'-methoxy-isoflav-8-ene-7-one + 2 NADP+ + H2O (EC 1.14.13.-; RXN-16257)
   no enzyme is linked to this step in the database
3. (-)-maackiain + NADPH + H+ => 7,2'-dihydroxy-4',5'-methylenedioxyisoflavan + NADP+ (EC 1.1.1.-; RXN-16256)
   enzyme: maackiain:NADPH oxidoreductase, gene not recorded (protein pterocarpan:NADPH oxidoreductase)
4. 7,2'-dihydroxy-4',5'-methylenedioxyisoflavan + 2 NADPH + 2 H+ + oxygen => 10,2'-dihydroxy-4',5'-methylenedioxy-isoflav-8-ene-7-one + 2 NADP+ + H2O (EC 1.14.13.-; RXN-16258)
   no enzyme is linked to this step in the database
5. (-)-maackiain + NAD(P)H + H+ + oxygen => 1α-hydroxy-maackiain + NAD(P)+ + H2O (EC 1.14.13.-; RXN-16215)
   enzyme: maackiain 1α-hydroxylase [Fusarium haematococcum], encoded by MAK1 (Q01446); cofactors: FAD
   enzyme: maackiain 1α-hydroxylase, gene not recorded (protein pterocarpan 1α-hydroxylase); cofactors: FAD
6. (-)-medicarpin + NAD(P)H + H+ + oxygen => 1α-hydroxy-medicarpin + NAD(P)+ + H2O (EC 1.14.13.-; RXN-16216)
   enzyme: medicarpin 1α-hydroxylase, gene not recorded (protein pterocarpan 1α-hydroxylase); cofactors: FAD
   enzyme: medicarpin 1α-hydroxylase [Fusarium haematococcum], encoded by MAK1 (Q01446); cofactors: FAD
7. (+)-pisatin + a reduced [NADPH-hemoprotein reductase] + oxygen => (+)-6a-hydroxymaackiain + formaldehyde + an oxidized [NADPH-hemoprotein reductase] + H2O (EC 1.14.14.-; RXN-16217)
   enzyme: pisatin demethylase [Fusarium haematococcum], encoded by CYP57A1 (Q12645), CYP57A2 (P38364)
   enzyme: pisatin demethylase [Fusarium oxysporum], encoded by PDA1 (Q6RX91); activated by (+)-pisatin
8. (-)-phaseollin + NAD(P)H + H+ + oxygen => 1α-hydroxy-phaseollone + NAD(P)+ + H2O (EC 1.14.13.-; RXN-16218)
   enzyme: phaseollin 1α-hydroxylase, gene not recorded; activated by 3,9-dimethoxypterocarpan, (-)-medicarpin; inhibited by 2,3-methylenedioxynaphthalene, cycloheximide
9. (-)-phaseollidin + H2O => phaseollidin-hydrate (EC 4.2.1.97; 4.2.1.97-RXN)
   enzyme: phaseollidin hydratase, gene not recorded (protein phaseollidin hydratase subunit)

Genes (4): MAK1, CYP57A1, PDA1, CYP57A2

Identifier: PWY-7615
Pathway class: Metabolic Clusters; Phytoalexin Degradation
Expected taxonomic range: Fungi
